CCNB1IP1: innate immunity interactions
Curated in InnateDB. Organism: Homo sapiens.

APP interacts with CCNB1IP1 (physical association). protein array, PMID 21832049